NUDCD1 (Homo sapiens): relations recorded in Comparative Toxicogenomics Database
Gene-to-gene relations here were derived automatically, often by joining two papers through a shared chemical. They need not mean that one gene acts on the other.

NUDCD1 has its expression controlled by FGF2 [PMID 37664457]; NOG [PMID 27188386].
NUDCD1 has its state changed by OGA.
NUDCD1 is affected by (-)-epigallocatechin 3-gallate [PMID 22079256]; 17beta-estradiol [PMID 31614463]; 2,4,6-tribromophenol [PMID 31675489]; Arsenic [PMID 25304211]; Delta(9)-tetrahydrocannabinol [PMID 29691375]; FR900359 [PMID 37730182]; benzo[a]pyrene [PMID 20064835, 27901495]; benzo[a]pyrene diol epoxide I [PMID 19150397]; bisphenol A [PMID 21786754, 22574217, 25181051, 29275510, 31675489, 34947998 and 1 more]; carbamazepine [PMID 25979313]; cisplatin [PMID 27392435]; clorgyline [PMID 19691856]; coumarin [PMID 35688186]; cyclosporin A [PMID 20106945]; decabromodiphenyl ether [PMID 31675489]; deoxynivalenol [PMID 23792671, 35307453]; dicrotophos [PMID 28302478]; dorsomorphin [PMID 27188386]; doxorubicin [PMID 29803840]; enzyme inhibitor [PMID 23301498]; ethyl methanesulfonate [PMID 23649840]; formaldehyde [PMID 23649840]; ivermectin [PMID 32959892]; methyl methanesulfonate [PMID 23649840]; methylmercury chloride [PMID 23179753, 27188386, 28001369].
NUDCD1 is affected by nickel atom [PMID 23195993, 24768652, 25583101]; phenobarbital [PMID 19159669]; potassium chromate [PMID 22079256]; trichostatin A [PMID 26272509, 27188386]; valproic acid [PMID 25979313, 29154799]; vorinostat [PMID 27188386].